Source: MetaCyc pathway diagram

Processes:
1. H+ + arg <=> agmatine + CO2
   catalysed by: arginine decarboxylase; SpeA; AdiA (needs or is activated by PLP) (inhibited by spermidine, a guanido compound, lys, a ureido compound, L-ornithine); SpeA (needs or is activated by PLP [outer membrane-bounded periplasmic space], Mg2+ [outer membrane-bounded periplasmic space]) (inhibited by α-monofluoromethylarginine [outer membrane-bounded periplasmic space], α-monofluoromethylagmatine [outer membrane-bounded periplasmic space], α -ethynylagmatine [outer membrane-bounded periplasmic space], α-difluoromethylarginine [outer membrane-bounded periplasmic space], putrescine [outer membrane-bounded periplasmic space], (E)-α-monofluoromethyldehydroarginine [outer membrane-bounded periplasmic space], spermidine [outer membrane-bounded periplasmic space], α -allenylagmatine [outer membrane-bounded periplasmic space]); ADC; pyruvoyl-dependent arginine decarboxylase (arginine decarboxylase proenzyme cleavage product β subunit, arginine decarboxylase proenzyme cleavage product α subunit)
2. H2O + agmatine => putrescine + urea
   catalysed by: SpeB (needs or is activated by Mn2+) (inhibited by arg, EDTA, EGTA, L-ornithine); agmatinase [mitochondrion]; SpeB
3. H2O + arg <=> urea + L-ornithine
   catalysed by: RocF (needs or is activated by Mn2+) (inhibited by L-ornithine); arginase; arginase 2 (needs or is activated by Mn2+ [mitochondrial matrix]) (inhibited by leu [mitochondrial matrix], ile [mitochondrial matrix], L-norvaline [mitochondrial matrix], val [mitochondrial matrix], L-citrulline [mitochondrial matrix], borate [mitochondrial matrix], pro [mitochondrial matrix]); arginase 1 (needs or is activated by L-ornithine, Mn2+) (inhibited by D-octopine, lys, L-canavanine, L-homoarginine, L-arginino-succinate); ArcA (needs or is activated by Mn2+, arg) (inhibited by agmatine, L-ornithine, putrescine); ARG1
4. H+ + L-ornithine => putrescine + CO2
   catalysed by: ornithine decarboxylase; Odc; SpeF (needs or is activated by pppGpp, ppGpp, GDP, GTP, PLP); SpeC (needs or is activated by GTP, PLP) (inhibited by spermidine, ppGpp, L-threonine 3-O-phosphate, monofluoromethylornithine, O-phospho-L-tyrosine, putrescine, 3-phospho-L-serine, antizyme, monofluoromethylputrescine); SpeC (inhibited by difluoromethylornithine)

The pathway described above is: superpathway of putrescine biosynthesis

Identifier: PWY-6305
